Organism: Homo sapiens

Regulation collected from pathway and interaction resources:
ATM (Serine-protein kinase ATM) acts on [this gene product] [SPIKE; PMID 17525332]
CSNK2A1 (Casein kinase II subunit alpha) acts on [this gene product] [HPRD, PhosphoPoint; PMID 15469824]
TEC (Tyrosine-protein kinase Tec) acts on [this gene product] [Kinexus; PMID 14679216]
FOXP3 (Forkhead box protein P3) regulates transcription of [this gene product] [HTRIdb; PMID 20554955]
Binding partners, no direction known: ZBTB43 [HPRD, Lit-BM-17, SIGNOR; PMID 16542149]

Intercellular roles and location: intracellular, transmembrane, transmembrane predicted

Target: BDP1
Identifier: A6H8Y1
Protein name: Transcription factor TFIIIB component B'' homolog